One subsystem of iEC1344_C, a genome-scale metabolic model of Escherichia coli C: 1 reaction and 4 genes.
The model file names no subsystems; reactions are grouped by the subsystem or pathway that their identifiers have in BiGG, VMH, KEGG or MetaCyc, so a group may be only a fragment of its pathway.

- Hydrogen peroxide + Reduced thioredoxin → 2 H2O + Oxidized thioredoxin in the cytosol. Hydrogen peroxide reductase (thioredoxin) (EC 1.11.1.15, 1.11.1.16), encoded by (Bcp [locus_1448] and TrxA [locus_2768]) or (Bcp [locus_1448] and TrxC [locus_4113]) or BtuE [locus_2641]. MetaNetX MNXR104815.

Subsystem: Cofactor and Prosthetic Group Metabolism